Transcription factor: HOXD8 (homeobox D8)
Species: Homo sapiens
Database: CollecTRI
Content: signed transcription factor to target gene interactions collected from curated and text-mined resources

Activated targets (2):
- ANGPT2 (angiopoietin 2): GEREDB; PMID 19825936
- PROX1 (prospero homeobox 1): GEREDB; PMID 19825936

Targets with no sign in the literature, counted as activated by default (3):
- CDKN2A (cyclin dependent kinase inhibitor 2A): HTRI; PMID 19340300
- KDM1A (lysine demethylase 1A): ExTRI; PMID 20713442
- TTF1 (transcription termination factor 1): ExTRI; PMID 7913891
